lplD->yetF operon
Bacillus subtilis 168, SubtiWiki

Genes in order:
1. lplD (BSU_07130): alpha-galacturonidase
2. yetF (BSU_07140): inner spore membrane protein

Sigma factor: sigF
